A KEGG ortholog group

Pathways
Cytoskeleton in muscle cells (map04820)
Hypertrophic cardiomyopathy (map05410)
Arrhythmogenic right ventricular cardiomyopathy (map05412)
Dilated cardiomyopathy (map05414)
Viral myocarditis (map05416)

Diseases
Dilated cardiomyopathy (H00294)
Dystrophinopathies (H00562)
Duchenne muscular dystrophy (H01963)
Becker muscular dystrophy (H01964)

Functional classification
KEGG Orthology (KO) > Brite Hierarchies > Protein families: signaling and cellular processes > Cytoskeleton proteins
Cytoskeleton proteins > Eukaryotic cytoskeleton proteins > Actin filaments / Microfilaments > Actin-binding proteins > Cross-linking proteins

This ortholog is dystrophin.
KEGG ortholog K10366
Symbol: DMD

Genes in model organisms
Homo sapiens (human): DMD
Mus musculus (house mouse): Dmd
Danio rerio (zebrafish): dmd

References
Haenggi T and Fritschy JM. Role of dystrophin and utrophin for assembly and function of the dystrophin glycoprotein complex in non-muscle tissue. Cell Mol Life Sci 63:1614-31 (2006) doi:10.1007/s00018-005-5461-0
